# References for The Cl- Channel Peptide Inhibitor (GaTx1) Family (TC 8.B.7)

Fuller, M.D., C.H. Thompson, Z.R. Zhang, C.S. Freeman, E. Schay, G. Szakács, E. Bakos, B. Sarkadi, D. McMaster, R.J. French, J. Pohl, J. Kubanek, and N.A. McCarty. (2007). State-dependent inhibition of cystic fibrosis transmembrane conductance regulator chloride channels by a novel peptide toxin. J. Biol. Chem. 282(52):37545-7555.